A compound

[Properties]
Formula: C30H32O9
Exact mass: 536.2046
Mol weight: 536.57

This compound is Gomisin G.
KEGG compound C17819

[Cross-references]
PubChem: 163311833
KNApSAcK: C00041562
